MNXR193406: medium-chain acyl-CoA ligase

Reaction: a medium-chain 2-methyl fatty acyl-CoA (MNXM1134497) + diphosphate (MNXM11) + AMP (MNXM728294) = a medium-chain 2-methyl-branched fatty acid (MNXM1134500) + ATP (MNXM3) + CoA (MNXM727276)
Not balanced or not checked.
Compounds:
- a medium-chain 2-methyl fatty acyl-CoA (MNXM1134497; metacycM:Medium-Chain-2-Me-Fatty-Acyl-CoA), C28H43N7O17P3S*, charge -4, SMILES [*]CCCCC(C)C(=O)SCCNC(=O)CCNC(=O)[C@H](O)C(C)(C)COP(=O)([O-])OP(=O)([O-])OC[C@H]1O[C@@H](N2C=NC3=C2N=CN=C3N)[C@H](O)[C@@H]1OP(=O)([O-])[O-]
- diphosphate (MNXM11; chebi:33019), HO7P2, charge -3, SMILES [H]OP(=O)([O-])OP(=O)([O-])[O-]
- AMP (MNXM728294; chebi:456215), C10H12N5O7P, charge -2, SMILES NC1=NC=NC2=C1N=CN2[C@@H]1O[C@H](COP(=O)([O-])[O-])[C@@H](O)[C@H]1O
- a medium-chain 2-methyl-branched fatty acid (MNXM1134500; metacycM:Medium-Chain-2-Methyl-Fatty-Acids), C7H12O2*, charge -1, SMILES [*]CCCCC(C)C(=O)[O-]
- ATP (MNXM3; chebi:30616), C10H12N5O13P3, charge -4, SMILES NC1=NC=NC2=C1N=CN2[C@@H]1O[C@H](COP(=O)([O-])OP(=O)([O-])OP(=O)([O-])[O-])[C@@H](O)[C@H]1O
- CoA (MNXM727276; chebi:57287), C21H32N7O16P3S, charge -4, SMILES CC(C)(COP(=O)([O-])OP(=O)([O-])OC[C@H]1O[C@@H](N2C=NC3=C2N=CN=C3N)[C@H](O)[C@@H]1OP(=O)([O-])[O-])[C@@H](O)C(=O)NCCC(=O)NCCS
EC numbers: 6.2.1.2 (medium-chain acyl-CoA ligase)

The same reaction in each source database:
- MetaCyc RXN-21777: a medium-chain 2-methyl-branched fatty acid + coenzyme A + ATP => a medium-chain 2-methyl fatty acyl-CoA + AMP + diphosphate
